Reaction: H+ + NADPH + 4-Chlorophenylglyoxal <-> NADP+ + 4-Chlorobenzoyl methanol (SABIO-RK)

Homo sapiens: aldehyde reductase (EC 1.1.1.21).
  - 4-Chlorophenylglyoxal + H+ + NADPH => 4-Chlorobenzoyl methanol + NADP+; rate law Sequential ordered Bi Bi; recombinant; pH 7, 25 °C; kcat/Km(4-Chlorophenylglyoxal) 7.5e+05 M^-1 s^-1, kcat 0.75 s^-1, Km(4-Chlorophenylglyoxal) 1e-06 M, concentration(NADPH) 0.0001 M